MNXR181284: alcohol dehydrogenase [NAD(P)+]

Reaction: (1S,6R)-isopiperitenol (MNXM2038) + NADP(+) (MNXM5) = (R)-(+)-citronellal (MNXM5387) + NADPH (MNXM738702)
Not balanced or not checked.
EC numbers: 1.1.1.71 (alcohol dehydrogenase [NAD(P)(+)])

The same reaction in each source database:
- ModelSEED rxn35949 (alcohol dehydrogenase [NAD(P)+]; ALCOHOL-DEHYDROGENASE-NADP+-RXN.c.metaexp.CPD-12885_CPD-263_NADP_NADPH; alcohol dehydrogenase [NAD(P)]; alcohol:NAD(P)+ oxidoreductase; aldehyde reductase (NADPH/NADH); retinal reductase): NADP + 3 H+ + (-)-trans-Isopiperitenol = NADPH + (R)-(+)-Citronellal
